Organism: Desulforamulus reducens (strain ATCC BAA-1160 / DSM 100696 / MI-1) (Desulfotomaculum reducens)

Sub-pathway: 2-hydroxy-3-oxobutyl phosphate from D-ribulose 5-phosphate
Step 1 of 1: 3,4-dihydroxy-2-butanone 4-phosphate synthase, gene ribB (Dred_0778), UniProt A4J2L3, EC 4.1.99.12
  D-ribulose 5-phosphate = (2S)-2-hydroxy-3-oxobutyl phosphate + formate + H(+) [RHEA:18457]
  Cofactors: Mg(2+), Mn(2+)
  Evidence for the pathway: by sequence model

Sub-pathway: riboflavin from 2-hydroxy-3-oxobutyl phosphate and 5-amino-6-(D-ribitylamino)uracil
Step 1 of 2: 6,7-dimethyl-8-ribityllumazine synthase, gene ribH (Dred_2090), UniProt A4J6A4, EC 2.5.1.78
  (2S)-2-hydroxy-3-oxobutyl phosphate + 5-amino-6-(D-ribitylamino)uracil = 6,7-dimethyl-8-(1-D-ribityl)lumazine + phosphate + 2 H2O + H(+) [RHEA:26152]
  Function: Catalyzes the formation of 6,7-dimethyl-8-ribityllumazine by condensation of 5-amino-6-(D-ribitylamino)uracil with 3,4-dihydroxy-2-butanone 4-phosphate. This is the penultimate step in the biosynthesis of riboflavin.
  Evidence for the pathway: by sequence model

Pathway: riboflavin biosynthesis (cofactor biosynthesis) in Desulforamulus reducens (strain ATCC BAA-1160 / DSM 100696 / MI-1) (Desulfotomaculum reducens).
